Kinetic measurements of one enzymatic reaction
Homo sapiens: alpha-amino-acid esterase (EC 3.1.1.43), BPHL (Q86WA6). Source: Nucleoside ester prodrug substrate specificity of liver carboxylesterase (PMID 16223870).
  forward direction; rate law Michaelis-Menten; recombinant; pH 7.4, 37 °C; concentration(unknown compound) 0.000103 mg/ml, kcat/Km(5'-D-Phenylalanyl-floxuridine) 3.333e+05 M^-1 s^-1, concentration(5'-D-Phenylalanyl-floxuridine) 4e-05 to 0.006 M, kcat 250 s^-1, Km(5'-D-Phenylalanyl-floxuridine) 0.00075 M
Sus scrofa: carboxylesterase (EC 3.1.1.1), Q29550. Source: Nucleoside ester prodrug substrate specificity of liver carboxylesterase (PMID 16223870).
  forward direction; tissue liver; pH 7.4, 37 °C; kcat 0.56 ± 0.015 s^-1, concentration(5'-D-Phenylalanyl-floxuridine) 7.8e-05 to 0.005 M, Km(5'-D-Phenylalanyl-floxuridine) 0.00044 ± 4e-05 M, kcat/Km(5'-D-Phenylalanyl-floxuridine) 1287 M^-1 s^-1, concentration(unknown compound) 0.044 mg/ml, Vmax 2.717e-05 ± 6.667e-07 mol s^-1 g^-1

Reaction: H2O + 5'-D-Phenylalanyl-floxuridine <-> D-Phenylalanine + 5-Fluorodeoxyuridine (SABIO-RK)